microRNA: mmu-miR-208a-3p
Species: Mus musculus
Database: miRTarBase
Content: experimentally tested microRNA to target interactions; genes are those of the organism named

Repressed targets with strong evidence (2):
- Sox6 (SRY (sex determining region Y)-box 6): Immunoblot, Luciferase reporter assay, qRT-PCR; PMID 26029872
- F8 (coagulation factor VIII): Luciferase reporter assay, qRT-PCR, Western blotting (site CUCAGCUCAAAGAUUGUCUUAA); PMID 32781510

Weak evidence from HITS-CLIP, PMID 21258322 (3):
- Ccnd1 (cyclin D1)
- Pbx2 (pre B cell leukemia homeobox 2)
- Zfp617 (zinc finger protein 617)

Weak evidence from HITS-CLIP, PMID 23142080 (2):
- Phf3 (PHD finger protein 3)
- Pknox1 (Pbx/knotted 1 homeobox)

Weak evidence from HITS-CLIP, PMID 23597149 (1):
Mcl1

Weak evidence from HITS-CLIP, PMID 25083871 (4):
- Auts2 (autism susceptibility candidate 2)
- Foxp2 (forkhead box P2)
- Pcdhb17 (protocadherin beta 17)
- Slc9d1 (solute carrier family 9 member D1)
